MNXR159766: Efflux of N-desmethyl-rosuvastatin into bile

Reaction: H(+) [side 1] + ADP [side 1] + N-desmethyl-rosuvastatin [side 2] + phosphate [side 1] = ATP [side 1] + N-desmethyl-rosuvastatin [side 1] + H2O [side 1]
Mass and charge balanced. Transport between compartments.

The same reaction in each source database:
- BiGG NDERSVteb (Efflux of N-desmethyl-rosuvastatin into bile): ADP C10H12N5O10P2 [cytosol] + H+ [cytosol] + Phosphate [cytosol] + N-desmethyl-rosuvastatin [extracellular] = ATP C10H12N5O13P3 [cytosol] + H2O H2O [cytosol] + N-desmethyl-rosuvastatin [cytosol]
